Automatic matches of the figure's words to Homo sapiens gene names (unchecked): NKX2-1

Caption: Biosynthetic pathways involving styrene. Information about the biosynthetic pathway of the enriched fragment styrene in S. cerevisiae irrawadiensis was obtained from Retropath (top). The biosynthetic pathways from styrene to coumarin and eugenol were obtained from Pathpred (bottom)
Paper: Identifying enriched drug fragments as possible candidates for metabolic engineering. Sunandini Sharma, et al. BMC Med Genomics. 2016;9(Suppl 2):46. PMC4980782, Fig. 7
Pathway figure: Biosynthetic pathways involving styrene
